MIBiG BGC0002252: δ 6-protoilludene, bovistol B, bovistol D, strossmayerin and 3 more

Organism: Coprinopsis strossmayeri (NCBI taxon 76940)
Biosynthetic class: terpene
Locus: FTPT01000098.1, positions 8942-31297
Annotation: completeness unknown, quality questionable, entry retired (Missing gene annotations).

Compounds
δ 6-protoilludene
bovistol B: SMILES C=C1C2=C(C[C@](C)(CO)C2)C(=O)[C@@]2(CCC3=C(CCO)C(C)=C4C[C@@](C)(CO)CC4=C3O2)C12CC2; database ids npatlas:NPA027130, pubchem:146683530
bovistol D: SMILES C=C1C2=C(C[C@](C)(CO)C2)C(=O)[C@@]2(CCC3=C(CCO)C(C)=C4C[C@@](C)(C(=O)O)CC4=C3O2)C12CC2; database ids npatlas:NPA028641, pubchem:146684691
strossmayerin: SMILES CC1=C2CCOCC2=C(O)C2=C1CC(C)(CO)C2; database ids npatlas:NPA028642, pubchem:146684692
illudin c: SMILES C[C@@]1(C2=C(CC(C2)(C)C)C(=O)C(=C)C13CC3)O; database ids pubchem:195849
illudin c3: SMILES CC(C1)(CO)CC2=C1C(C(C3(CC3)C2(C)O)=C)=O
prebovistol: SMILES CC(C1)(CO)CC2=C1C(OC3(C4(CC4)C(C)(O)C(CC(C)(CO)C5)=C5C3=O)CC6)=C6C7(CC7)C2(C)O

References: PMID 32251434, doi:10.1371/journal.pone.0229925